MNXR165322: reaction in the MetaNetX namespace

Reaction: UDP (MNXM1102128) + H(+) (MNXM1) + Gaultherin (MNXM531911) = UDP-alpha-D-xylose (MNXM1363954) + 2-Methoxycarbonylphenyl beta-D-glucopyranoside (MNXM819166)
Mass and charge balanced.
Compounds:
- UDP (MNXM1102128; chebi:58223), C9H11N2O12P2, charge -3, SMILES O=C1C=CN([C@@H]2O[C@H](COP(=O)([O-])OP(=O)([O-])[O-])[C@@H](O)[C@H]2O)C(=O)N1
- H(+) (MNXM1; mnx:PROTON), H, charge 1, SMILES [H+]
- Gaultherin (MNXM531911; chebi:139449), C19H26O12, charge 0, SMILES COC(=O)C1=C(O[C@@H]2O[C@H](CO[C@@H]3OC[C@@H](O)[C@H](O)[C@H]3O)[C@@H](O)[C@H](O)[C@H]2O)C=CC=C1
- UDP-alpha-D-xylose (MNXM1363954; chebi:57632), C14H20N2O16P2, charge -2, SMILES O=C1C=CN([C@@H]2O[C@H](COP(=O)([O-])OP(=O)([O-])O[C@H]3OC[C@@H](O)[C@H](O)[C@H]3O)[C@@H](O)[C@H]2O)C(=O)N1
- 2-Methoxycarbonylphenyl beta-D-glucopyranoside (MNXM819166; chebi:168882), C14H18O8, charge 0, SMILES COC(=O)C1=C(O[C@@H]2O[C@H](CO)[C@@H](O)[C@H](O)[C@H]2O)C=CC=C1
EC numbers: 2.4.1

The same reaction in each source database:
- MetaCyc RXN18C3-56: UDP-alpha-D-xylose + methylsalicylate-2-O-beta-D-glucoside => methylsalicylate O-beta-D-xylopyranosyl-(1->6)-O-beta-D-glucopyranoside + UDP + H+
